EC 3.1.6.2: steryl-sulfatase

Other names: arylsulfatase C; steroid sulfatase; Steryl-sulfate sulfohydrolase
Class: Hydrolases (EC 3.-.-.-) > Acting on ester bonds (EC 3.1.-.-) > Sulfuric ester hydrolases (EC 3.1.6.-)
Reaction catalysed:
- dehydroepiandrosterone 3-sulfate + H2O = 3beta-hydroxyandrost-5-en-17-one + sulfate + H(+)
Rhea reactions: dehydroepiandrosterone 3-sulfate + H2O = 3beta-hydroxyandrost-5-en-17-one + sulfate + H(+) (RHEA:19873)
Comments:
- Also acts on some related steryl sulfates.
Cofactors recorded on its proteins: Ca(2+) (3)

Swiss-Prot proteins (3 in 3 organisms):
- Homo sapiens (Human): STS (P08842)
- Mus musculus (Mouse): Sts (P50427)
- Rattus norvegicus (Rat): Sts (P15589)
